# Carbamoyl-phosphate synthase arginine-specific large chain (CPA2, YJR109C, UniProt P03965); also called Arginine-specific carbamoyl-phosphate synthetase, ammonia chain

Organism: Saccharomyces cerevisiae S288C
EC: 6.3.4.16, 6.3.5.5
Location: Cytoplasm
General function: Involved in ATP binding
Specific function: 2 ATP + L-glutamine + HCO(3)(-) + H(2)O = 2 ADP + phosphate + L-glutamate + carbamoyl phosphate

## Pathways
Pyrimidine metabolism (PW002469); Alanine, aspartate and glutamate metabolism (ec00250); Pyrimidine metabolism (ec00240)

## Metabolites
L-Glutamine; Carbamoylphosphate; Adenosine triphosphate; L-Glutamic acid; Carbonic acid; hydron; water; phosphate; ADP

## Gene Ontology
Function: purine nucleoside binding; adenyl nucleotide binding; adenyl ribonucleotide binding; ATP binding; carbamoyl-phosphate synthase activity; catalytic activity; ligase activity; ligase activity, forming carbon-nitrogen bonds; binding; nucleoside binding
Process: metabolic process; nitrogen compound metabolic process

## References
PMID 6358221, PMID 8641269, PMID 2689869, PMID 14562106